BE 13793C (cpd23090) in ModelSEED biochemistry

formula C20H10N3O4, charge -1, mass 356.0; SMILES O=C1C=c2[n-]c3c4c(c5c(c3c2CC1)C(=O)N=C5)=c1cc(O)cc(O)c1=N4; InChIKey OEOLRWUMTNOVER-UHFFFAOYSA-M

Synonyms: J-104303

MetaCyc CPD-11791

Consumed in:
- H+ + beta-D-Glucose + BE 13793C <=> H2O + ED 110 (rxn21165)
- D-Glucose + H+ + BE 13793C <=> H2O + ED 110 (rxn43299)